SynGO synapse annotation of Rpl37
GO-CAM causal activity model. Organism: Mus musculus.
Rationale: The supplemental table S1 contains proteins identified in the PSD preparation (Synaptic junctional protein preparation). For proteins coming from datasets derived from PSD (detergent-resistant synaptic junctions) preparations without defined selection / enrichment of the pre- or postsynaptic compartment we cannot assign these proteins to excitatory and/or inhibitory nor to the presynapse or / and postsynapse without further information.. Experimental description: Briefly adult mouse brains (2-16 months, 20 animals, 10 g wet weight) were homogenized ... p. 915

Annotated activities:
1. activity of Rpl37 [cell fractionation, mass spectrometry: PMID 16452087]
   occurs in: synapse (part of brain) [PMID 16452087]

Gene products: Rpl37